# Fexofenadine hydrochloride (JP18/USP)
KEGG drug D00671
Also called: Allegra (TN)

Properties:
Formula: C32H39NO4. HCl
Exact mass: 537.2646
Mol weight: 538.11

Efficacy:
Antiallergic, H1 receptor antagonist

Diseases:
Seasonal allergic rhinitis

Targets:
HRH1

Pathways of the targets:
Neuroactive ligand-receptor interaction (hsa04080)
Inflammatory mediator regulation of TRP channels (hsa04750)

Class:
Anti-allergic agent
DG01557  Histamine receptor antagonist
DG01482  Histamine receptor H1 antagonist
Dermatological agent
DG03243  Atopic dermatitis agent

Classification:
Anatomical Therapeutic Chemical (ATC) classification > R RESPIRATORY SYSTEM > R06 ANTIHISTAMINES FOR SYSTEMIC USE > R06A ANTIHISTAMINES FOR SYSTEMIC USE > R06AX Other antihistamines for systemic use > R06AX26 Fexofenadine
Therapeutic category of drugs in Japan > 4  Agents affecting cellular function > 44  Allergic agents > 449  Miscellaneous > 4490  Miscellaneous
Classification of Japanese OTC drugs > Agents for otolaryngologic use > 69 Oral medicine for nasal inflammation
Risk category of Japanese OTC drugs > Second-class OTC drugs > Inorganic and organic chemicals > Fexofenadine
Drug groups > Anti-allergic agent > DG01557  Histamine receptor antagonist > DG01482  Histamine receptor H1 antagonist > DG01117  Fexofenadine
Drug groups > Dermatological agent > DG03243  Atopic dermatitis agent
Drug classes > Anti-allergic agent > DG01482  Histamine receptor H1 antagonist
Drug classes > Dermatological agent > DG03243  Atopic dermatitis agent
Target-based classification of drugs > G Protein-coupled receptors > Rhodopsin family > Histamine > HRH1
Drugs listed in the Japanese Pharmacopoeia > Chemicals
New drug approvals in Japan [br08318.html] > Drugs with new active ingredients
Rx-to-OTC switch list in the USA [br08315.html]
Rx-to-OTC switch list in Japan [br08314.html]

Comment:
Therapeutic category: 4490
ATC code: R06AX26
Chemical structure group: DG01117
Product (DG01117): D00671<JP>
Product (mixture): D10252<JP>

Cross-references:
CAS: 153439-40-8
PubChem: 7847737
LigandBox: D00671
NIKKAJI: J871.596C
